Cers3 (MGI:MGI:2681008)
Organism: Mus musculus
Type: Gene Ontology causal activity model

Annotated activities:
- Cers3 acts causally upstream of or within sphingolipid biosynthetic process [PMID 16753040]
- Cers3 has sphingosine N-acyltransferase activity [PMID 16753040]